Organism: Arabidopsis thaliana
Source: PlantGSEA

Genes (11):
ALDH22A1, AT5G67090, MIR319a, MYB104, MYB33, MYB65, TCP10, TCP2, TCP24, TCP3, TCP4

Set: BREAKFIELD_PREDICTED_XXX-MIR319AX5
Predicted targets of ath-miR319a according to Breakfield et al., Genome Research 2011.
Collection: other
